valnemulin
Homo sapiens, Comparative Toxicogenomics Database, MeSH C117845

Valnemulin results in decreased activity of protein:
- KCNH2 (PMID 28551711)
